Text mining of the figure suggests these Homo sapiens genes: TLR4, MYD88, LTA, IRAK4, TRAF6, TLR7, TLR9, TLR8, TLR3, TBK1, IRF7, IRF3, TNF, IL6, CGAS

Caption: Intestinal microbiota mediate CID through the TLR receptor and cGAS-STING pathway. The TLR4 is located on the cell surface. TLR3, TLR7/8, and TLR9 are present in a multiprotein signaling complex called the "endosome." Except for TLR3, all other TLRs recruit Myeloid Differentiation Primary Response 88 (MyD88) as an adaptor protein. MyD88 attracts IL-1 Receptor-Associated Kinase 4 (IRAK-4) to the TLRs, which then undergo phosphorylation and activate IRAK-1. After interacting with TRAF6, IRAK-1 activates the IKK complex and leads to NF-kB activation. Both TLR3 and TLR4 recruit Toll/IL-1 Receptor Domain Inducing IFN-beta (TRIF) protein. The signaling pathway of both TLRs results in NF-kB activation and/or expression of type I interferons (IFNs)
Paper: Important Role of Intestinal Microbiota in Chemotherapy-induced Diarrhea and Therapeutics. Wanrou Jiang, et al. J Cancer. 2025;16(2). PMC11685696, F4
Pathway figure: Intestinal microbiota mediate CID through the TLR receptor and cGAS-STING pathway
